Organism: Escherichia coli O6:H1 (strain CFT073 / ATCC 700928 / UPEC)

Member: 4-hydroxybenzoate octaprenyltransferase, gene ubiA (c5010), UniProt P0AGK2, EC 2.5.1.39
  all-trans-octaprenyl diphosphate + 4-hydroxybenzoate = 4-hydroxy-3-(all-trans-octaprenyl)benzoate + diphosphate [RHEA:27782]
  Cofactors: Mg(2+)
  Location: Cell inner membrane; Multi-pass membrane protein
  Evidence for the pathway: by sequence model
Member: Chorismate pyruvate-lyase, gene ubiC (c5009), UniProt Q8FB35, EC 4.1.3.40
  chorismate = 4-hydroxybenzoate + pyruvate [RHEA:16505]
  Location: Cytoplasm
  Function: Removes the pyruvyl group from chorismate, with concomitant aromatization of the ring, to provide 4-hydroxybenzoate (4HB) for the ubiquinone pathway.
  Evidence for the pathway: by sequence model
Member: 3-octaprenyl-4-hydroxybenzoate carboxy-lyase, gene ubiD (c4790), UniProt P0AAB5, EC 4.1.1.98
  a 4-hydroxy-3-(all-trans-polyprenyl)benzoate + H(+) = a 2-(all-trans-polyprenyl)phenol + CO2 [RHEA:41680]
  Cofactors: prenylated FMN, Mn(2+)
  Location: Cell membrane; Peripheral membrane protein
  Function: Catalyzes the decarboxylation of 3-octaprenyl-4-hydroxy benzoate to 2-octaprenylphenol, an intermediate step in ubiquinone biosynthesis.
  Evidence for the pathway: by sequence model
Member: Ubiquinone/menaquinone biosynthesis C-methyltransferase UbiE, gene ubiE (c4782), UniProt Q8FBJ0, EC 2.1.1.163, 2.1.1.201
  a 2-demethylmenaquinol + S-adenosyl-L-methionine = a menaquinol + S-adenosyl-L-homocysteine + H(+) [RHEA:42640]
  a 2-methoxy-6-(all-trans-polyprenyl)benzene-1,4-diol + S-adenosyl-L-methionine = a 5-methoxy-2-methyl-3-(all-trans-polyprenyl)benzene-1,4-diol + S-adenosyl-L-homocysteine + H(+) [RHEA:28286]
  Evidence for the pathway: by sequence model
Member: Ubiquinone biosynthesis O-methyltransferase, gene ubiG (c2774), UniProt Q8FFP0, EC 2.1.1.222, 2.1.1.64
  a 3-demethylubiquinol + S-adenosyl-L-methionine = a ubiquinol + S-adenosyl-L-homocysteine + H(+) [RHEA:44380]
  a 3-(all-trans-polyprenyl)benzene-1,2-diol + S-adenosyl-L-methionine = a 2-methoxy-6-(all-trans-polyprenyl)phenol + S-adenosyl-L-homocysteine + H(+) [RHEA:31411]
  Function: O-methyltransferase that catalyzes the 2 O-methylation steps in the ubiquinone biosynthetic pathway.
  Evidence for the pathway: by sequence model
Member: Ubiquinone biosynthesis accessory factor UbiT, gene ubiT (c3910), UniProt P64600
  Function: Required for oxygen-independent ubiquinone (coenzyme Q) biosynthesis. Likely functions as an accessory factor. Plays a key role in both anaerobiosis and aerobiosis conditions, allowing a smooth transition between the two conditions.
  Evidence for the pathway: by sequence model
Regulator: Probable protein kinase UbiB, gene ubiB (c4784), UniProt Q8FBI8, EC 2.7.-.-
  Location: Cell inner membrane; Multi-pass membrane protein
  Function: Is probably a protein kinase regulator of UbiI activity which is involved in aerobic coenzyme Q (ubiquinone) biosynthesis.

Pathway: ubiquinone biosynthesis (cofactor biosynthesis) in Escherichia coli O6:H1 (strain CFT073 / ATCC 700928 / UPEC).
